GSTM4 (glutathione S-transferase mu 4)
Signalling relations curated in SPIKE. Organism: Homo sapiens.

Interacts with: IGSF21 (Y2H) [PMID 16169070, 17145710]; APLP1 (IP) [PMID 16169070]; TLE1 (IP) [PMID 16169070]; UNC119 (IP) [PMID 16169070]; TP53 (IP) [PMID 16169070, 16713569]; LRIF1 (Y2H) [PMID 16169070]; RIF1 (Y2H) [PMID 17145710]; NELFCD (IP) [PMID 16169070]; ZBTB16 (IP) [PMID 16169070]; MED31 (IP) [PMID 16169070]